Organism: Homo sapiens
Source: DisGeNet, disease

Members (2):
ALOX12B, ALOXE3

Category: ICHTHYOSIFORM ERYTHRODERMA, CONGENITAL, NONBULLOUS, 1